# vtg1, vitellogenin 1 (Danio rerio)

Lipid-related gene in the LIPID MAPS Proteome Database (LMP012059). Gene ID 559475. UniProt Q90YN8.

Synonyms: vg1; zfvg1; wu:fb63b05; wu:fb66b04; wu:fb67a10; zgc:109796
GO function: lipid transporter activity (IEA)
GO process: cellular response to estrogen stimulus (IDA); response to estradiol (IDA); response to xenobiotic stimulus (IDA)
Domains: Lipid transport protein, N-terminal; Lipid transport protein, beta-sheet shell; Vitellinogen, beta-sheet N-terminal; Vitellinogen, open beta-sheet; Vitellinogen, open beta-sheet, subdomain 1; Vitellinogen, open beta-sheet, subdomain 2; Vitellinogen, superhelical; Vitellinogen_b-sht_shell